Reaction: D-arginine amidinohydrolase
KEGG reaction R02458

## Equation
D-Arginine + H2O <=> D-Ornithine + Urea

## Compounds
* H2O (C00001, H2O)
* Urea (C00086, CH4N2O)
* D-Ornithine (C00515, C5H12N2O2)
* D-Arginine (C00792, C6H14N4O2)

## Substrate-product pairs
* D-Ornithine / D-Arginine (RC00024)
* Urea / D-Arginine (RC00329)

## Pathways
* D-Amino acid metabolism (map00470)
* Metabolic pathways (map01100)

## Enzymes
* D-arginase (EC 3.5.3.10)

## Orthologs
* guanidinobutyrase / D-arginase (gbh, K25365)

## Cross-references
* RHEA: 12904
